Pathway figure: Calcineurin serves in the circadian output pathway to regulate the daily rhythm of L-type voltage-gated calcium channels in the retina
Paper: Calcineurin serves in the circadian output pathway to regulate the daily rhythm of L-type voltage-gated calcium channels in the retina. Cathy Chia-Yu Huang, et al. J Cell Biochem. ;113(3):911-922. PMC3296962, F7
Possible Homo sapiens genes, matched automatically to the figure's text: KRAS, NRAS, PPP3CC, PPP3CB, MAPK14, PPP3R2, PPP3R1, MAPK12, HRAS, MAPK9, PPP3CA, MAPK13, MAPK10, MAPK8, MAPK11, MAPK1, MAPK3

Caption: The calcineurin activity rhythm is driven by the circadian oscillator in photoreceptors. This calcineurin activity rhythm is downstream of the rhythmic oscillation of cAMP, while it is upstream of both MAPK and PI3K-AKT signaling that lead to the circadian regulation of L-VGCCα1 subunit trafficking and membrane insertion. There are still numerous unknown steps (marked by #) that intervene between the various signaling components. Whether the sequestering and recycling of the L-VGCC subunits are under circadian control will need further investigation (marked by ?).
